Ortholog: A-Raf proto-oncogene serine/threonine-protein kinase
KEGG ortholog K08845
Symbol: ARAF, ARAF1
EC: 2.7.11.1

Pathways
* EGFR tyrosine kinase inhibitor resistance (map01521)
* Endocrine resistance (map01522)
* MAPK signaling pathway (map04010)
* ErbB signaling pathway (map04012)
* FoxO signaling pathway (map04068)
* Vascular smooth muscle contraction (map04270)
* Natural killer cell mediated cytotoxicity (map04650)
* Long-term potentiation (map04720)
* Serotonergic synapse (map04726)
* Long-term depression (map04730)
* Regulation of actin cytoskeleton (map04810)
* Insulin signaling pathway (map04910)
* Progesterone-mediated oocyte maturation (map04914)
* Parathyroid hormone synthesis, secretion and action (map04928)
* Alzheimer disease (map05010)
* Pathways of neurodegeneration - multiple diseases (map05022)
* Alcoholism (map05034)
* Hepatitis C (map05160)
* Hepatitis B (map05161)
* Pathways in cancer (map05200)
* Proteoglycans in cancer (map05205)
* Chemical carcinogenesis - reactive oxygen species (map05208)
* Colorectal cancer (map05210)
* Renal cell carcinoma (map05211)
* Pancreatic cancer (map05212)
* Endometrial cancer (map05213)
* Glioma (map05214)
* Prostate cancer (map05215)
* Melanoma (map05218)
* Bladder cancer (map05219)
* Chronic myeloid leukemia (map05220)
* Acute myeloid leukemia (map05221)
* Non-small cell lung cancer (map05223)
* Breast cancer (map05224)
* Hepatocellular carcinoma (map05225)
* Gastric cancer (map05226)

Diseases
* Erdheim-Chester disease (H02425)

Functional classification
* KEGG Orthology (KO) > Brite Hierarchies > Protein families: metabolism > Protein kinases
* Enzymes > 2. Transferases > 2.7  Transferring phosphorus-containing groups > 2.7.11  Protein-serine/threonine kinases > 2.7.11.1  non-specific serine/threonine protein kinase
* Protein kinases > Serine/threonine kinases: TKL group > RAF family [OT]

Genes in model organisms
* Homo sapiens (human): ARAF
* Mus musculus (house mouse): Araf
* Rattus norvegicus (rat): Araf
* Danio rerio (zebrafish): araf

References
* Lee JE et al. The complete sequence and promoter activity of the human A-raf-1 gene (ARAF1). Genomics 20:43-55 (1994) PMID:8020955
* Roskoski R Jr. RAF protein-serine/threonine kinases: structure and regulation. Biochem Biophys Res Commun 399:313-7 (2010) doi:10.1016/j.bbrc.2010.07.092
